Causal activity model. Organism: Mus musculus.

1. activity of Fosl2 [PMID 32610127]
   is causally upstream of or within inflammatory response [PMID 32610127]
2. activity of Fosl2 [PMID 32610127]
   is causally upstream of or within T cell differentiation [PMID 32610127]
3. activity of Fosl2 [PMID 32610127]
   is causally upstream of or within gene expression [PMID 32610127]
4. activity of Fosl2 [PMID 32610127]
   is causally upstream of or within T cell receptor signaling pathway [PMID 32610127]

Gene products: Fosl2

Model: Fosl2 mouse PMID:32610127